mangiferin
Mus musculus, Comparative Toxicogenomics Database, MeSH C013592

Mangiferin results in decreased expression of mRNA:
- C3, Ccl2, Csf2, Csf3, Icam1, Icam2, Icam5, Il12a, Il1a, Il2rb, Il6, Irf1, Mapk8, Mapk9, Max, Nfkbib, Nfkbie, Nfkbil1, Raf1, Rela, Relb, Ripk1, Saa1, Sele, Selplg, Srf, Tab1, Tbk1, Tlr6, Tlr7, Tlr8, Tlr9, Tnf, Tnfrsf11a, Tradd, Traf6, Vcam1 (PMID 15135318)
- Fbp1 (PMID 19028559)
- Slc22a12 (PMID 21348301)

Mangiferin results in increased expression of mRNA:
- Slc22a1, Slc22a2, Slc22a4, Slc22a5 (PMID 21348301)
- Ifna1, Ifnb1 (PMID 15135318)
- Slc2a4 (PMID 19477051)

Mangiferin affects the expression of protein:
- Cxcl15, Tnf (PMID 21837981)
- Umod (PMID 21348301)

Mangiferin metabolite results in decreased activity of protein:
- Mapk1, Mapk3 (PMID 22084399)

Mangiferin results in increased phosphorylation of protein:
- Mapk1, Mapk3 (PMID 20683903)

Mangiferin results in decreased activity of protein:
- Ache (PMID 19182383)

Mangiferin results in increased expression of protein:
- Nfkbia (PMID 20683903)

Mangiferin results in decreased expression of protein:
- Slc22a12 (PMID 21348301)

Interactions in context:
- mangiferin inhibits the reaction [Scopolamine results in decreased expression of ACHE protein] (PMID 22426032)
- mangiferin inhibits the reaction [TNFSF11 protein results in increased expression of ACP5 mRNA] (PMID 20683903)
- [mangiferin co-treated with 1-Methyl-3-isobutylxanthine co-treated with Dexamethasone co-treated with INS1 protein] results in increased expression of ADRB3 protein (PMID 32417366)
- mangiferin inhibits the reaction [lead nitrate results in decreased expression of APAF1 protein] (PMID 23451106)
- mangiferin inhibits the reaction [TNFSF11 protein results in increased expression of ATP6V0D2 mRNA] (PMID 20683903)
- mangiferin inhibits the reaction [1-Methyl-4-phenyl-1,2,3,6-tetrahydropyridine results in increased expression of BAX protein] (PMID 24095822)
- mangiferin inhibits the reaction [lead nitrate results in increased expression of BAX protein] (PMID 23451106)
- mangiferin inhibits the reaction [1-Methyl-4-phenyl-1,2,3,6-tetrahydropyridine results in decreased expression of BCL2 protein] (PMID 24095822)
- mangiferin inhibits the reaction [lead nitrate results in decreased expression of BCL2 protein] (PMID 23451106)
- mangiferin inhibits the reaction [TNFSF11 protein results in increased expression of CALCR mRNA] (PMID 20683903)
- mangiferin inhibits the reaction [lead nitrate results in increased expression of CASP3 protein] (PMID 23451106)
- mangiferin inhibits the reaction [lead nitrate results in increased expression of CASP9 protein] (PMID 23451106)
- mangiferin inhibits the reaction [1-Methyl-4-phenylpyridinium results in increased expression of CAT mRNA] (PMID 17433543)
- mangiferin inhibits the reaction [Benzo(a)pyrene results in decreased activity of CAT protein] (PMID 18816296)
- mangiferin inhibits the reaction [Dextran Sulfate results in decreased activity of CAT protein] (PMID 27125760)
- mangiferin inhibits the reaction [lead nitrate results in decreased activity of CAT protein] (PMID 23451106)
- mangiferin inhibits the reaction [[Lipopolysaccharides co-treated with IFNG protein] results in increased expression of CCL5 protein] (PMID 15135318)
- mangiferin inhibits the reaction [lead nitrate results in increased phosphorylation of CHUK protein] (PMID 23451106)
- [mangiferin co-treated with 1-Methyl-3-isobutylxanthine co-treated with Dexamethasone co-treated with INS1 protein] results in increased expression of CIDEA mRNA (PMID 32417366)
- mangiferin inhibits the reaction [[Lipopolysaccharides co-treated with IFNG protein] results in increased expression of CSF2 protein] (PMID 15135318)
- mangiferin inhibits the reaction [[Lipopolysaccharides co-treated with IFNG protein] results in increased expression of CSF3 protein] (PMID 15135318)
- mangiferin inhibits the reaction [TNFSF11 protein results in increased expression of CTSK mRNA] (PMID 20683903)
- mangiferin inhibits the reaction [TNFSF11 protein results in increased expression of DCSTAMP mRNA] (PMID 20683903)
- mangiferin inhibits the reaction [Benzo(a)pyrene results in decreased activity of GSR protein] (PMID 18816296)
- mangiferin inhibits the reaction [lead nitrate results in decreased activity of GSR protein] (PMID 23451106)
- mangiferin inhibits the reaction [[Lipopolysaccharides co-treated with IFNG protein] results in increased abundance of Dinoprostone] (PMID 15177302, 16716910)
- mangiferin inhibits the reaction [[Lipopolysaccharides co-treated with IFNG protein] results in increased abundance of Leukotriene B4] (PMID 15177302)
- mangiferin inhibits the reaction [[Lipopolysaccharides co-treated with IFNG protein] results in increased abundance of Nitric Oxide] (PMID 15177305)
- mangiferin inhibits the reaction [[Lipopolysaccharides co-treated with IFNG protein] results in increased expression of IL6 protein] (PMID 15135318)
- mangiferin inhibits the reaction [[Lipopolysaccharides co-treated with IFNG protein] results in increased expression of NOS2 mRNA] (PMID 12694877)
- mangiferin inhibits the reaction [[Lipopolysaccharides co-treated with IFNG protein] results in increased expression of TNF mRNA] (PMID 12694877)
- mangiferin inhibits the reaction [[Lipopolysaccharides co-treated with IFNG protein] results in increased expression of TNF protein] (PMID 15135318)
- mangiferin inhibits the reaction [[Lipopolysaccharides co-treated with IFNG protein] results in increased secretion of TNF protein] (PMID 15222974)
- mangiferin promotes the reaction [[Lipopolysaccharides co-treated with IFNG protein] results in increased expression of TGFB1 mRNA] (PMID 12694877)
- mangiferin analog inhibits the reaction [lipopolysaccharide, Escherichia coli O111 B4 results in increased secretion of IL1B protein] (PMID 27474068)
- mangiferin inhibits the reaction [Dextran Sulfate results in increased expression of IL1B protein] (PMID 27125760)
- mangiferin analog inhibits the reaction [lipopolysaccharide, Escherichia coli O111 B4 results in increased secretion of IL6 protein] (PMID 27474068)
- mangiferin inhibits the reaction [Ketamine results in increased expression of IL6 protein] (PMID 23087136)
- [mangiferin co-treated with 1-Methyl-3-isobutylxanthine co-treated with Dexamethasone co-treated with INS1 protein] results in increased expression of PPARA mRNA (PMID 32417366)
- [mangiferin co-treated with 1-Methyl-3-isobutylxanthine co-treated with Dexamethasone co-treated with INS1 protein] results in increased expression of PPARGC1A mRNA (PMID 32417366)
- [mangiferin co-treated with 1-Methyl-3-isobutylxanthine co-treated with Dexamethasone co-treated with INS1 protein] results in increased expression of PPARGC1A protein (PMID 32417366)
- [mangiferin co-treated with 1-Methyl-3-isobutylxanthine co-treated with Dexamethasone co-treated with INS1 protein] results in increased expression of PPARG protein (PMID 32417366)
- [mangiferin co-treated with 1-Methyl-3-isobutylxanthine co-treated with Dexamethasone co-treated with INS1 protein] results in increased expression of PRDM16 mRNA (PMID 32417366)
- [mangiferin co-treated with 1-Methyl-3-isobutylxanthine co-treated with Dexamethasone co-treated with INS1 protein] results in increased expression of PRDM16 protein (PMID 32417366)
- [mangiferin co-treated with 1-Methyl-3-isobutylxanthine co-treated with Dexamethasone co-treated with INS1 protein] results in increased expression of UCP1 protein (PMID 32417366)
- mangiferin analog inhibits the reaction [lipopolysaccharide, Escherichia coli O111 B4 results in increased phosphorylation of MAPK1 protein] (PMID 27474068)
- mangiferin inhibits the reaction [lead nitrate results in increased phosphorylation of MAPK1 protein] (PMID 23451106)
- mangiferin inhibits the reaction [TNFSF11 protein results in increased phosphorylation of MAPK1 protein] (PMID 20683903)
- mangiferin analog inhibits the reaction [lipopolysaccharide, Escherichia coli O111 B4 results in increased phosphorylation of MAPK3 protein] (PMID 27474068)
- mangiferin inhibits the reaction [lead nitrate results in increased phosphorylation of MAPK3 protein] (PMID 23451106)
- mangiferin inhibits the reaction [TNFSF11 protein results in increased phosphorylation of MAPK3 protein] (PMID 20683903)
- mangiferin inhibits the reaction [Dextran Sulfate results in increased expression of MMP9 protein] (PMID 27125760)
- mangiferin inhibits the reaction [Dextran Sulfate results in increased activity of MPO protein] (PMID 27125760)
- mangiferin analog inhibits the reaction [lipopolysaccharide, Escherichia coli O111 B4 results in decreased expression of NFKBIA protein] (PMID 27474068)
- mangiferin inhibits the reaction [lead nitrate results in decreased expression of NFKBIA protein] (PMID 23451106)
- mangiferin inhibits the reaction [TNFSF11 protein results in increased degradation of NFKBIA protein] (PMID 20683903)
- mangiferin analog inhibits the reaction [lipopolysaccharide, Escherichia coli O111 B4 results in increased expression of NOS2 protein] (PMID 27474068)
- mangiferin analog inhibits the reaction [lipopolysaccharide, Escherichia coli O111 B4 results in increased expression of PTGS2 protein] (PMID 27474068)
- mangiferin analog inhibits the reaction [lipopolysaccharide, Escherichia coli O111 B4 affects the localization of RELA protein] (PMID 27474068)
- mangiferin inhibits the reaction [lead nitrate results in increased expression of RELA protein] (PMID 23451106)
- mangiferin inhibits the reaction [Scopolamine results in increased phosphorylation of and results in increased activity of RELA protein] (PMID 19182383)
- mangiferin inhibits the reaction [TNF protein results in increased phosphorylation of and results in increased activity of RELA protein] (PMID 19182383)
- mangiferin inhibits the reaction [TNFSF11 protein results in increased localization of RELA protein] (PMID 20683903)
- 2-chloro-5-nitrobenzanilide inhibits the reaction [mangiferin promotes the reaction [SLC2A4 protein results in increased uptake of Deoxyglucose]] (PMID 19477051)
- mangiferin affects the localization of and results in increased activity of SLC2A4 protein (PMID 19477051)
- mangiferin promotes the reaction [SLC2A4 protein results in increased uptake of Deoxyglucose] (PMID 19477051)
- mangiferin promotes the reaction [SLC2A4 protein results in increased uptake of Glucose] (PMID 19477051)
- mangiferin inhibits the reaction [1-Methyl-4-phenylpyridinium results in increased expression of SOD1 mRNA] (PMID 17433543)
- mangiferin analog inhibits the reaction [lipopolysaccharide, Escherichia coli O111 B4 results in increased secretion of TNF protein] (PMID 27474068)
- mangiferin inhibits the reaction [Dextran Sulfate results in increased expression of TNF protein] (PMID 27125760)
- mangiferin inhibits the reaction [Lipopolysaccharides results in increased expression of TNF mRNA] (PMID 21837981)
- mangiferin inhibits the reaction [Lipopolysaccharides results in increased expression of TNF protein] (PMID 15177305)
- mangiferin inhibits the reaction [Scopolamine results in increased expression of TNF protein] (PMID 19182383)

Effects on cell and tissue processes:
- mangiferin inhibits the reaction [lead nitrate results in increased activation of cysteine-type endopeptidase activity involved in apoptotic process], in Hepatocytes (PMID 23451106)
- mangiferin inhibits the reaction [lead nitrate results in increased apoptotic DNA fragmentation], in Hepatocytes (PMID 23451106)
- mangiferin inhibits the reaction [1-Methyl-4-phenyl-1,2,3,6-tetrahydropyridine results in increased apoptotic process] (PMID 24095822)
- mangiferin inhibits the reaction [1-Methyl-4-phenyl-1,2,3,6-tetrahydropyridine affects cellular response to oxidative stress] (PMID 24095822)
- mangiferin results in increased cellular response to tumor cell (PMID 8957579)
- Atropine inhibits the reaction [mangiferin results in increased defecation rhythm], in Gastrointestinal Tract (PMID 22783044)
- mangiferin inhibits the reaction [Capsaicin results in decreased defecation rhythm], in Gastrointestinal Tract (PMID 22783044)
- mangiferin inhibits the reaction [Clonidine results in decreased defecation rhythm], in Gastrointestinal Tract (PMID 22783044)
- mangiferin inhibits the reaction [Morphine results in decreased defecation rhythm], in Gastrointestinal Tract (PMID 22783044)
- mangiferin inhibits the reaction [Ondansetron results in decreased defecation rhythm], in Gastrointestinal Tract (PMID 22783044)
- mangiferin inhibits the reaction [Verapamil results in decreased defecation rhythm], in Gastrointestinal Tract (PMID 22783044)
- mangiferin results in increased defecation rhythm, in Gastrointestinal Tract (PMID 22783044)
- 8-phenyltheophylline inhibits the reaction [mangiferin inhibits the reaction [Capsaicin results in increased detection of chemical stimulus involved in sensory perception of pain]] (PMID 23747933)
- Glyburide inhibits the reaction [mangiferin inhibits the reaction [Capsaicin results in increased detection of chemical stimulus involved in sensory perception of pain]] (PMID 23747933)
- mangiferin inhibits the reaction [Capsaicin results in increased detection of chemical stimulus involved in sensory perception of pain] (PMID 23747933)
- mangiferin inhibits the reaction [lead nitrate results in increased ERK1 and ERK2 cascade], in Hepatocytes (PMID 23451106)
- mangiferin metabolite results in decreased ERK1 and ERK2 cascade, in Epidermis, Cell Line (PMID 22084399)
- mangiferin inhibits the reaction [Dextran Sulfate results in decreased glutathione biosynthetic process], in Colon (PMID 27125760)
- mangiferin inhibits the reaction [Ketamine results in decreased grooming behavior] (PMID 23087136)
- mangiferin inhibits the reaction [lead nitrate results in increased I-kappaB kinase/NF-kappaB signaling], in Hepatocytes (PMID 23451106)
- mangiferin metabolite results in decreased I-kappaB kinase/NF-kappaB signaling, in Epidermis, Cell Line (PMID 22084399)
- mangiferin inhibits the reaction [Ketamine results in increased interleukin-6 production], in Brain (PMID 23087136)
- mangiferin inhibits the reaction [lead nitrate results in increased JNK cascade], in Hepatocytes (PMID 23451106)
- mangiferin results in increased learning, in Brain (PMID 22426032)
- mangiferin inhibits the reaction [Dextran Sulfate results in increased lipid catabolic process], in Colon (PMID 27125760)
- mangiferin results in increased lymphocyte mediated immunity (PMID 8957579)
- mangiferin results in increased memory, in Brain (PMID 22426032)
- [mangiferin co-treated with 1-Methyl-3-isobutylxanthine co-treated with Dexamethasone co-treated with INS1 protein] results in increased mitochondrial DNA replication, in Cells, Cultured, Mitochondria (PMID 32417366)
- mangiferin results in increased natural killer cell mediated immune response to tumor cell (PMID 8957579)
- mangiferin inhibits the reaction [lead nitrate affects negative regulation of mitochondrial membrane potential], in Hepatocytes (PMID 23451106)
- mangiferin metabolite results in increased negative regulation of mitotic cell cycle, in Epidermis, Cell Line (PMID 22084399)
- mangiferin analog inhibits the reaction [lipopolysaccharide, Escherichia coli O111 B4 results in increased nitric oxide biosynthetic process], in RAW 264.7 Cells (PMID 27474068)
- mangiferin inhibits the reaction [lead nitrate results in increased p38MAPK cascade], in Hepatocytes (PMID 23451106)
- mangiferin analog inhibits the reaction [lipopolysaccharide, Escherichia coli O111 B4 results in increased prostaglandin biosynthetic process], in RAW 264.7 Cells (PMID 27474068)
- mangiferin inhibits the reaction [lead nitrate results in increased reactive oxygen species metabolic process], in Hepatocytes (PMID 23451106)
- mangiferin inhibits the reaction [lead nitrate results in increased release of cytochrome c from mitochondria], in Hepatocytes (PMID 23451106)
- mangiferin inhibits the reaction [Dextran Sulfate results in decreased superoxide dismutase activity], in Colon (PMID 27125760)
